CD98-ITGB1-LAT2 complex
Homo sapiens, CORUM

The specific molecular ratio between the heterodimer CD98/LAT-2 and beta 1 integrin may be required for the polarity of epithelial cells.

Functions: cell-cell adhesion
Cell line: epithelium
Purification: coimmunoprecipitation
Reference: PMID 11507094

Subunits (3):
- ITGB1 (integrin subunit beta 1): Integrin beta-1
- SLC3A2 (solute carrier family 3 member 2): Amino acid transporter heavy chain SLC3A2
- SLC7A8 (solute carrier family 7 member 8): Large neutral amino acids transporter small subunit 2
